Curated chemical-gene interactions, Comparative Toxicogenomics Database
Organism: Rodentia

Interactions in context:
- the compound inhibits the reaction [Cisplatin results in increased susceptibility to TAC1 protein] (PMID 20724484)
- the compound inhibits the reaction [Serotonin promotes the reaction [TAC1 protein results in increased abundance of Calcium]] (PMID 20724484)

Compound: Palonosetron (MeSH D000077924)
